Automatic matches of the figure's words to Homo sapiens gene names (unchecked): STAT3, PTEN, ABCG1, ABCA1, CAV1, BCL2, NDUFA13
Automatic matches of the figure's words to Mus musculus gene names (unchecked): Stat3, ba, Pten, Abcg1, Abca1, Cav1, Bcl2

Caption: Host-secreated miRNAs regulate the gut microbiota that in turn affects the host via induction of specific miRNAs. (A) Gut microbiota–miRNAs interactions in intestinal epithelial. Fecal miRNAs shape the gut microbiota and then the gut microbiota has effects on miRNAs in IEC. (B) Postulated pathway through which the gut microbiota governs vascular endothelial dysfunction via altertion of miR-204. (C) The gut microbiota regulates macrophage cholesterol efflux and atherosclerotic lesion via down regulation miR-10b. (D) The gut microbiota contributes to HCC with sex-based disparity mediated by BAs and microRNAs. (E) SCFA butyrate from microbiota induced apoptosis and inhibited proliferation through up-regulation of miR-22 and repressing Sirt-1 expression in hepatic cells. IECs, intestinal epithelial cells; HCC, hepatocellular carcinoma; BAs, bile acids; Bcl-2, B-cell lymphoma-2; FXR, farnesoid X receptor; SCFA, short chain fatty acids; HFD, high-fat diet; STZ-HFD, streptozotocin-high fat diet; Cy-3-G, cyanidin-3-O-β-glucoside; Cav1, caveolin-1; PCA, protocatechuic acid; PTEN, phosphatase and tensin homolog; PI3K/AKT, phosphatidylinositol 3-kinase/protein kinase B; ABCA1, ATP-binding cassette transporter A1; ABCG1, ATP-binding cassette transporter G1; ROS, reactive oxygen species; SOD, superoxide dismutase. Pathway diagram key: inhibition; →induction; possible inhibition, ⇢possible induction; ↑upregulation; ↓downregulation.
Paper: Gut Microbiota: An Integral Moderator in Health and Disease. Qingqing Feng, et al. Front Microbiol. 2018;9:151. PMC5826318, F1
Pathway figure: Host-secreated miRNAs regulate the gut microbiota that in turn affects the host via induction of specific miRNAs
